Curated chemical-gene interactions, Comparative Toxicogenomics Database (part 27 of 28)
Organism: Homo sapiens

- the compound inhibits the reaction [[Lipopolysaccharides affects macrophage cytokine production] which results in increased expression of IL6 protein], in THP-1 Cells, Macrophages (PMID 27496894)
- the compound inhibits the reaction [[Lipopolysaccharides affects macrophage cytokine production] which results in increased expression of TNF mRNA], in THP-1 Cells, Macrophages (PMID 27496894)
- the compound inhibits the reaction [[Lipopolysaccharides affects macrophage cytokine production] which results in increased secretion of CXCL8 protein], in THP-1 Cells, Macrophages (PMID 27496894)
- the compound inhibits the reaction [[Lipopolysaccharides affects macrophage cytokine production] which results in increased secretion of TNF protein], in THP-1 Cells, Macrophages (PMID 27496894)
- [the compound Chloride results in increased abundance of the compound] which results in decreased mammary stem cell proliferation, in Mammary Glands, Human, Cells, Cultured (PMID 29741670)
- the compound affects mannosylation, in Skin, Cell Line, Tumor (PMID 3667605)
- the compound affects MAP kinase activity, in Human Umbilical Vein Endothelial Cells (PMID 21425301)
- the compound results in increased MAP kinase activity, in Stomach, Tumor Cells, Cultured (PMID 25069788)
- [the compound results in increased membrane lipid catabolic process] which results in increased abundance of Malondialdehyde, in Semen, Spermatozoa (PMID 32976933)
- the compound affects menarche, in Genitalia, Female (PMID 36729392)
- [Tobacco Smoke Pollution results in decreased metal ion homeostasis] which results in increased abundance of the compound, in Placenta (PMID 19847775)
- [Lanthanum results in decreased metal ion transport] which results in decreased uptake of the compound, in HEK293 Cells (PMID 28721440)
- the compound results in decreased mitochondrial ATP synthesis coupled electron transport, in Osteoblasts, Mitochondria (PMID 31756223)
- [[the compound Chloride results in increased abundance of the compound] co-treated with [Mercuric Chloride results in increased abundance of Mercury]] promotes the reaction [[sodium arsenite results in increased abundance of Arsenic] which results in increased mitochondrial depolarization], in Hep G2 Cells (PMID 33497711)
- [[the compound Chloride results in increased abundance of the compound] co-treated with [sodium arsenite results in increased abundance of Arsenic]] promotes the reaction [[Mercuric Chloride results in increased abundance of Mercury] which results in increased mitochondrial depolarization], in Hep G2 Cells (PMID 33497711)
- [[the compound Chloride results in increased abundance of the compound] which affects regulation of mitochondrial membrane potential] which results in increased mitochondrial depolarization, in THP-1 Cells, Macrophages, Mitochondria (PMID 26370970)
- [the compound Chloride results in increased abundance of the compound] which results in increased mitochondrial depolarization, in A549 Cells, Mitochondria (PMID 34481905)
- [the compound Chloride results in increased abundance of the compound] which results in increased mitochondrial depolarization, in Hep G2 Cells, Mitochondria (PMID 33497711)
- [the compound Chloride results in increased abundance of the compound] which results in increased mitochondrial depolarization, in THP-1 Cells, Macrophages, Mitochondria (PMID 26370970)
- Deoxyglucose inhibits the reaction [[the compound Chloride results in increased abundance of the compound] which results in increased mitochondrial depolarization], in A549 Cells, Mitochondria (PMID 34481905)
- [Lead co-treated with the compound co-treated with Mercury co-treated with Copper co-treated with Zinc co-treated with Manganese co-treated with Chromium co-treated with Nickel] results in increased mitochondrial depolarization, in Hepatocytes, Cell Line, Mitochondria (PMID 29115570)
- Luteolin affects the reaction [[Lead co-treated with the compound co-treated with Mercury co-treated with Copper co-treated with Zinc co-treated with Manganese co-treated with Chromium co-treated with Nickel] results in increased mitochondrial depolarization], in Hepatocytes, Cell Line, Mitochondria (PMID 29115570)
- [[sodium arsenite results in increased abundance of Arsenic] co-treated with [Mercuric Chloride results in increased abundance of Mercury]] promotes the reaction [[the compound Chloride results in increased abundance of the compound] which results in increased mitochondrial depolarization], in Hep G2 Cells (PMID 33497711)
- the compound affects mitochondrion organization, in Hep G2 Cells, Mitochondria (PMID 25159133)
- the compound affects mitochondrion organization, in Placenta, Cell Line, Mitochondria (PMID 33559965)
- [the compound Chloride results in increased abundance of the compound] which results in decreased mitochondrion organization, in A549 Cells, Mitochondria (PMID 34481905)
- HMGA2 protein affects the reaction [[the compound Chloride results in increased abundance of the compound] which results in decreased mitochondrion organization], in A549 Cells, Mitochondria (PMID 34481905)
- Melatonin inhibits the reaction [the compound affects mitochondrion organization], in Hep G2 Cells, Mitochondria (PMID 25159133)
- sirtinol inhibits the reaction [Melatonin inhibits the reaction [the compound affects mitochondrion organization]], in Hep G2 Cells, Mitochondria (PMID 25159133)
- BNIP3L protein affects the reaction [[the compound Chloride results in increased abundance of the compound] which results in increased mitophagy], in HeLa Cells (PMID 32142837)
- [the compound Chloride results in increased abundance of the compound] which results in increased mitophagy, in HeLa Cells (PMID 32142837)
- [the compound Chloride results in increased abundance of the compound] which results in increased mitophagy, in Fibroblasts, Cell Line, Transformed (PMID 32142837)
- [the compound Chloride results in increased abundance of the compound] which affects mitotic cell cycle, in Prostate, Epithelial Cells, Cell Line (PMID 28176351)
- [the compound Chloride results in increased abundance of the compound] which affects mitotic cell cycle, in MCF-7 Cells (PMID 31689473)
- [[the compound Chloride results in increased abundance of the compound] which affects mitotic cell cycle] which affects mitotic S phase, in Prostate, Epithelial Cells, Cell Line (PMID 28176351)
- [[the compound Chloride results in increased abundance of the compound] which affects mitotic cell cycle] which results in increased mitotic S phase, in MCF-7 Cells (PMID 31689473)
- 4-(6-bromo-1,3-benzodioxol-5-yl)-3a,4,5,9b-3H-cyclopenta(c)quinoline inhibits the reaction [[[the compound Chloride results in increased abundance of the compound] which affects mitotic cell cycle process] which results in increased mitotic S phase], in Uterus, Cell Line, Tumor (PMID 31468104)
- [the compound Chloride results in increased abundance of the compound] which affects mitotic cell cycle process, in Uterus, Cell Line, Tumor (PMID 31468104)
- [[the compound Chloride results in increased abundance of the compound] which affects mitotic cell cycle process] which results in increased mitotic S phase, in Uterus, Cell Line, Tumor (PMID 31468104)
- ESR1 protein alternative form affects the reaction [[[the compound Chloride results in increased abundance of the compound] which affects mitotic cell cycle process] which results in increased mitotic S phase], in Uterus, Cell Line, Tumor (PMID 31468104)
- GPER1 protein affects the reaction [[[the compound Chloride results in increased abundance of the compound] which affects mitotic cell cycle process] which results in increased mitotic S phase], in Uterus, Cell Line, Tumor (PMID 31468104)
- the compound affects monoatomic cation transport, in Breast, Epithelial Cells, Cell Line (PMID 32080757)
- the compound affects monoatomic cation transport, in Pancreas, Epithelial Cells, Cell Line (PMID 32080757)
- [the compound affects monoatomic cation transport] which results in increased uptake of Manganese, in Breast, Epithelial Cells, Cell Line (PMID 32080757)
- [the compound affects monoatomic cation transport] which results in increased uptake of Manganese, in Pancreas, Epithelial Cells, Cell Line (PMID 32080757)
- TRPM7 protein affects the reaction [[the compound affects monoatomic cation transport] which results in increased uptake of Manganese], in Breast, Epithelial Cells, Cell Line (PMID 32080757)
- TRPM7 protein affects the reaction [[the compound affects monoatomic cation transport] which results in increased uptake of Manganese], in Pancreas, Epithelial Cells, Cell Line (PMID 32080757)
- [cadmium sulfate results in increased abundance of the compound] which results in decreased mRNA methylation, in Bronchi, Epithelial Cells, Cell Line, Transformed (PMID 39725363)
- [[cadmium sulfate results in increased abundance of the compound] which results in decreased mRNA methylation] which results in decreased abundance of N-methyladenosine, in Bronchi, Epithelial Cells, Cell Line, Transformed (PMID 39725363)
- entacapone inhibits the reaction [[[cadmium sulfate results in increased abundance of the compound] which results in decreased mRNA methylation] which results in decreased abundance of N-methyladenosine], in Bronchi, Epithelial Cells, Cell Line, Transformed (PMID 39725363)
- the compound results in decreased NADH dehydrogenase (ubiquinone) activity, in Granulosa Cells, Cell Line, Tumor, Mitochondria (PMID 38290317)
- Acetylcysteine inhibits the reaction [[the compound co-treated with 2,2',4,4'-tetrabromodiphenyl ether] results in increased necroptotic process], in HEK293 Cells (PMID 37357614)
- Acetylcysteine inhibits the reaction [[the compound co-treated with 2,2',4,4'-tetrabromodiphenyl ether] results in increased necroptotic process], in Kidney Tubules, Cell Line (PMID 37357614)
- Acetylcysteine inhibits the reaction [the compound results in increased necroptotic process], in HEK293 Cells (PMID 37357614)
- Acetylcysteine inhibits the reaction [the compound results in increased necroptotic process], in Kidney Tubules, Cell Line (PMID 37357614)
- [the compound co-treated with 2,2',4,4'-tetrabromodiphenyl ether] results in increased necroptotic process, in HEK293 Cells (PMID 37357614)
- [the compound co-treated with 2,2',4,4'-tetrabromodiphenyl ether] results in increased necroptotic process, in Kidney Tubules, Cell Line (PMID 37357614)
- the compound results in increased necroptotic process, in HEK293 Cells (PMID 37357614)
- the compound results in increased necroptotic process, in Kidney Tubules, Cell Line (PMID 37357614)
- [the compound Chloride results in increased abundance of the compound] which results in increased necrotic cell death, in U937 Cells (PMID 28949029)
- [the compound Chloride results in increased abundance of the compound] which results in increased necrotic cell death, in THP-1 Cells, Macrophages (PMID 26370970)
- the compound results in increased necrotic cell death, in Liver (PMID 23636881)
- the compound results in increased necrotic cell death, in Blood, Cells, Cultured (PMID 28595784)
- the compound results in increased necrotic cell death, in Mesenchymal Stem Cells (PMID 31035011)
- fenvalerate inhibits the reaction [[the compound Chloride results in increased abundance of the compound] which results in increased necrotic cell death], in U937 Cells (PMID 28949029)
- sulforaphane inhibits the reaction [the compound results in increased necrotic cell death], in Mesenchymal Stem Cells (PMID 31035011)
- the compound results in increased negative regulation of cardiac muscle cell differentiation, in Heart (PMID 36321828)
- UNC1999 inhibits the reaction [the compound results in increased negative regulation of cardiac muscle cell differentiation], in Heart (PMID 36321828)
- the compound results in increased negative regulation of cell growth, in A549 Cells (PMID 27687512)
- [[the compound Chloride results in increased abundance of the compound] which co-treated with Gemcitabine] results in increased negative regulation of DNA repair, in Lung, Bronchi, Epithelial Cells, Cell Line, Transformed (PMID 31390735)
- [[the compound Chloride results in increased abundance of the compound] which co-treated with Vinorelbine] results in increased negative regulation of DNA repair, in Lung, Bronchi, Epithelial Cells, Cell Line, Transformed (PMID 31390735)
- 7-methyl-5-(1-((3-(trifluoromethyl)phenyl)acetyl)-2,3-dihydro-1H-indol-5-yl)-7H-pyrrolo(2,3-d)pyrimidin-4-amine inhibits the reaction [[the compound Chloride results in increased abundance of the compound] which results in increased negative regulation of endoplasmic reticulum calcium ion concentration], in Hep G2 Cells, Endoplasmic Reticulum (PMID 37300854)
- [the compound Chloride results in increased abundance of the compound] which results in increased negative regulation of endoplasmic reticulum calcium ion concentration, in Hep G2 Cells, Endoplasmic Reticulum (PMID 37300854)
- the compound affects negative regulation of flagellated sperm motility, in Semen, Spermatozoa (PMID 32976933)
- the compound results in increased negative regulation of glomerular filtration, in Kidney (PMID 22033168, 25042034)
- Zinc deficiency promotes the reaction [the compound results in increased negative regulation of glomerular filtration], in Kidney (PMID 25042034)
- the compound results in increased negative regulation of glucose import, in Hep G2 Cells (PMID 39191366)
- Glucose promotes the reaction [the compound results in increased negative regulation of glucose import], in Hep G2 Cells (PMID 39191366)
- the compound results in increased negative regulation of mitotic cell cycle, in Lung, Cell Line (PMID 27071802)
- HMGA2 protein affects the reaction [the compound results in increased negative regulation of mitotic cell cycle], in Lung, Cell Line (PMID 27071802)
- [the compound Chloride results in increased abundance of the compound] which affects nucleoside metabolic process, in Adipocytes, Cells, Cultured (PMID 35301059)
- [[the compound Chloride results in increased abundance of the compound] which affects nucleoside metabolic process] which results in decreased abundance of Adenosine, in Adipocytes, Cells, Cultured (PMID 35301059)
- [[the compound Chloride results in increased abundance of the compound] which affects nucleoside metabolic process] which results in decreased abundance of Uridine, in Adipocytes, Cells, Cultured (PMID 35301059)
- [the compound Chloride results in increased abundance of the compound] which affects nucleotide metabolic process, in Adipocytes, Cells, Cultured (PMID 35301059)
- [[the compound Chloride results in increased abundance of the compound] which affects nucleotide metabolic process] which results in decreased abundance of Cytidine, in Adipocytes, Cells, Cultured (PMID 35301059)
- [[the compound Chloride results in increased abundance of the compound] which affects nucleotide metabolic process] which results in decreased abundance of Deoxycytidine, in Adipocytes, Cells, Cultured (PMID 35301059)
- [[the compound Chloride results in increased abundance of the compound] which affects nucleotide metabolic process] which results in decreased abundance of Hypoxanthine, in Adipocytes, Cells, Cultured (PMID 35301059)
- [the compound Chloride results in increased abundance of the compound] which results in decreased nucleus organization, in U937 Cells, Cell Nucleus (PMID 28949029)
- fenvalerate inhibits the reaction [[the compound Chloride results in increased abundance of the compound] which results in decreased nucleus organization], in U937 Cells, Cell Nucleus (PMID 28949029)
- the compound affects oligosaccharide-lipid intermediate biosynthetic process, in Skin, Cell Line, Tumor (PMID 3667605)
- [the compound Chloride results in increased abundance of the compound] which results in decreased ossification, in Bone Marrow, Mesenchymal Stem Cells, Cells, Cultured (PMID 32522577)
- MIR143 mRNA affects the reaction [[the compound Chloride results in increased abundance of the compound] which results in decreased ossification], in Bone Marrow, Mesenchymal Stem Cells, Cells, Cultured (PMID 32522577)
- BMP4 protein inhibits the reaction [[the compound Chloride results in increased abundance of the compound] which results in decreased osteoblast differentiation], in Bone Marrow, Mesenchymal Stem Cells, Cells, Cultured (PMID 36453845)
- [the compound Chloride results in increased abundance of the compound] which results in decreased osteoblast differentiation, in Bone Marrow, Mesenchymal Stem Cells, Cells, Cultured (PMID 36453845)
- [the compound Chloride results in increased abundance of the compound] which affects oxidative phosphorylation, in A549 Cells (PMID 34481905)
- [the compound Chloride results in increased abundance of the compound] which results in increased oxidative phosphorylation, in Embryo, Mammalian, Lung, Fibroblasts, Cell Line (PMID 34481905)
- [the compound Chloride results in increased abundance of the compound] which affects phospholipid metabolic process, in Adipocytes, Cells, Cultured (PMID 35301059)
- [[the compound Chloride results in increased abundance of the compound] which affects phospholipid metabolic process] which results in decreased abundance of Phosphatidylcholines, in Adipocytes, Cells, Cultured (PMID 35301059)
- [[the compound Chloride results in increased abundance of the compound] which affects phospholipid metabolic process] which results in increased abundance of phosphatidylethanolamine, in Adipocytes, Cells, Cultured (PMID 35301059)
- [Metals results in increased abundance of the compound] which results in decreased platelet formation, in Blood Platelets (PMID 31991237)
- ATG5 affects the reaction [the compound results in increased positive regulation of apoptotic process], in B-Lymphocytes, Cell Line, Tumor (PMID 30985881)
- the compound results in increased positive regulation of apoptotic process, in Kidney Tubules, Proximal, Cell Line, Transformed (PMID 28587817)
- the compound results in increased positive regulation of apoptotic process, in B-Lymphocytes, Cell Line, Tumor (PMID 30985881)
- the compound results in increased positive regulation of apoptotic process, in A549 Cells (PMID 27687512)
- [the compound results in increased positive regulation of autophagy] which results in increased positive regulation of apoptotic process, in B-Lymphocytes, Cell Line, Tumor (PMID 30985881)
- the compound results in increased positive regulation of autophagy, in B-Lymphocytes, Cell Line, Tumor (PMID 30985881)
- VMP1 promotes the reaction [the compound results in increased positive regulation of autophagy], in B-Lymphocytes, Cell Line, Tumor (PMID 30985881)
- the compound results in increased positive regulation of cell death, in Hep G2 Cells (PMID 25159133)
- the compound results in increased positive regulation of cell death, in Kidney Tubules, Proximal, Epithelial Cells, Cell Line (PMID 26259607)
- Melatonin inhibits the reaction [the compound results in increased positive regulation of cell death], in Hep G2 Cells (PMID 25159133)
- sirtinol inhibits the reaction [Melatonin inhibits the reaction [the compound results in increased positive regulation of cell death]], in Hep G2 Cells (PMID 25159133)
- the compound results in increased positive regulation of cell population proliferation, in Hep G2 Cells (PMID 39191366)
- Glucose promotes the reaction [the compound results in increased positive regulation of cell population proliferation], in Hep G2 Cells (PMID 39191366)
- the compound results in increased positive regulation of cellular response to oxidative stress, in Pancreas, Cell Line (PMID 31078004)
- [the compound co-treated with 2,2',4,4'-tetrabromodiphenyl ether] results in increased positive regulation of cell volume, in HEK293 Cells (PMID 37357614)
- [the compound co-treated with 2,2',4,4'-tetrabromodiphenyl ether] results in increased positive regulation of cell volume, in Kidney Tubules, Cell Line (PMID 37357614)
- the compound results in increased positive regulation of cell volume, in HEK293 Cells (PMID 37357614)
- the compound results in increased positive regulation of cell volume, in Kidney Tubules, Cell Line (PMID 37357614)
- the compound results in increased positive regulation of epithelial cell proliferation, in Bronchi, Epithelial Cells, Cell Line (PMID 22884995)
- CAT protein inhibits the reaction [the compound results in increased positive regulation of epithelial cell proliferation], in Bronchi, Epithelial Cells, Cell Line (PMID 22884995)
- SOD1 protein inhibits the reaction [the compound results in increased positive regulation of epithelial cell proliferation], in Bronchi, Epithelial Cells, Cell Line (PMID 22884995)
- SOD2 protein inhibits the reaction [the compound results in increased positive regulation of epithelial cell proliferation], in Bronchi, Epithelial Cells, Cell Line (PMID 22884995)
- the compound results in increased positive regulation of ERK1 and ERK2 cascade, in Cell Line, Tumor (PMID 24824807)
- the compound results in increased positive regulation of ERK1 and ERK2 cascade, in Uterus, Muscle, Smooth, Cells, Cultured (PMID 25343777)
- the compound results in increased positive regulation of ERK1 and ERK2 cascade, in Uterus, Muscle, Smooth, Tumor Cells, Cultured (PMID 25343777)
- RTKI cpd inhibits the reaction [the compound results in increased positive regulation of ERK1 and ERK2 cascade], in Uterus, Muscle, Smooth, Tumor Cells, Cultured (PMID 25343777)
- [Metals, Heavy results in increased abundance of [the compound co-treated with Lead co-treated with Mercury co-treated with Arsenic]] which results in increased positive regulation of glomerular filtration, in Kidney (PMID 31326826)
- the compound results in increased positive regulation of inflammatory response, in Lung, Bronchi, Epithelial Cells, Cell Line, Cells, Cultured (PMID 31463135)
- MIR181A2 inhibits the reaction [the compound results in increased positive regulation of inflammatory response], in Lung, Bronchi, Epithelial Cells, Cell Line, Cells, Cultured (PMID 31463135)
- the compound results in increased positive regulation of JNK cascade, in Cell Line, Tumor (PMID 24824807)
- the compound results in increased positive regulation of JNK cascade, in Hep G2 Cells (PMID 26187450)
- Selenium inhibits the reaction [the compound results in increased positive regulation of JNK cascade], in Hep G2 Cells (PMID 26187450)
- the compound results in increased positive regulation of membrane permeability, in Human Umbilical Vein Endothelial Cells (PMID 39799565)
- BNIP3 protein promotes the reaction [the compound results in increased positive regulation of necrotic cell death], in Cell Line, Tumor (PMID 24824807)
- the compound results in increased positive regulation of necrotic cell death, in Cell Line, Tumor (PMID 24824807)
- the compound results in increased positive regulation of necrotic cell death, in Kidney Tubules, Proximal, Cell Line (PMID 28587817)
- NecroX-5 inhibits the reaction [the compound results in increased positive regulation of necrotic cell death], in Cell Line, Tumor (PMID 24824807)
- pyrazolanthrone inhibits the reaction [the compound results in increased positive regulation of necrotic cell death], in Cell Line, Tumor (PMID 24824807)
- SB 203580 promotes the reaction [the compound results in increased positive regulation of necrotic cell death], in Cell Line, Tumor (PMID 24824807)
- U 0126 inhibits the reaction [the compound results in increased positive regulation of necrotic cell death], in Cell Line, Tumor (PMID 24824807)
- the compound results in increased positive regulation of neuron apoptotic process, in Cell Line, Tumor (PMID 24824807)
- BNIP3 protein promotes the reaction [the compound results in increased positive regulation of neuron death], in Cell Line, Tumor (PMID 24824807)
- the compound results in increased positive regulation of neuron death, in Cell Line, Tumor (PMID 24824807)
- NecroX-5 inhibits the reaction [the compound results in increased positive regulation of neuron death], in Cell Line, Tumor (PMID 24824807)
- pyrazolanthrone inhibits the reaction [the compound results in increased positive regulation of neuron death], in Cell Line, Tumor (PMID 24824807)
- SB 203580 promotes the reaction [the compound results in increased positive regulation of neuron death], in Cell Line, Tumor (PMID 24824807)
- U 0126 inhibits the reaction [the compound results in increased positive regulation of neuron death], in Cell Line, Tumor (PMID 24824807)
- [MIR181A2 affects positive regulation of NLRP3 inflammasome complex assembly] inhibits the reaction [[the compound co-treated with Adenosine Triphosphate] results in increased expression of and results in increased secretion of IL1B protein], in THP-1 Cells, Macrophages (PMID 31463135)
- the compound results in increased positive regulation of p38MAPK cascade, in Cell Line, Tumor (PMID 24824807)
- Acetylcysteine inhibits the reaction [the compound results in increased positive regulation of reactive oxygen species biosynthetic process], in Trophoblasts, Cell Line, Tumor (PMID 29408318)
- the compound results in increased positive regulation of reactive oxygen species biosynthetic process, in Trophoblasts, Cell Line, Tumor (PMID 29408318)
- the compound results in increased positive regulation of reactive oxygen species biosynthetic process, in A549 Cells (PMID 27687512)
- the compound results in increased positive regulation of reactive oxygen species biosynthetic process, in Hep G2 Cells (PMID 39191366)
- Glucose promotes the reaction [the compound results in increased positive regulation of reactive oxygen species biosynthetic process], in Hep G2 Cells (PMID 39191366)
- the compound results in increased positive regulation of superoxide dismutase activity, in Semen, Spermatozoa (PMID 32976933)
- the compound results in increased positive regulation of tumor necrosis factor production, in Serum (PMID 29028684)
- [Elements results in increased abundance of the compound] which results in increased positive regulation of tumor necrosis factor production, in Serum (PMID 31652851)
- Selenium inhibits the reaction [the compound results in increased positive regulation of tumor necrosis factor production], in Serum (PMID 29028684)
- the compound results in increased positive regulation of wound healing, in A549 Cells (PMID 39032683)
- Glutamine deficiency inhibits the reaction [the compound results in increased positive regulation of wound healing], in A549 Cells (PMID 39032683)
- the compound affects protein import into nucleus, in Hep G2 Cells (PMID 39507056)
- [the compound affects protein import into nucleus] which results in increased import of ESRRG protein, in Hep G2 Cells (PMID 39507056)
- 3-methyladenine inhibits the reaction [[the compound Chloride results in increased abundance of the compound] which results in increased protein lipidation], in A549 Cells (PMID 34481905, 36336208)
- 3-methyladenine inhibits the reaction [[the compound Chloride results in increased abundance of the compound] which results in increased protein lipidation], in Embryo, Mammalian, Lung, Fibroblasts, Cell Line (PMID 34481905, 36336208)
- ATG5 protein affects the reaction [[the compound Chloride results in increased abundance of the compound] which results in increased protein lipidation], in A549 Cells (PMID 36336208)
- ATG5 protein affects the reaction [[the compound Chloride results in increased abundance of the compound] which results in increased protein lipidation], in Embryo, Mammalian, Lung, Fibroblasts, Cell Line (PMID 36336208)
- BNIP3L protein affects the reaction [[the compound Chloride results in increased abundance of the compound] which results in increased protein lipidation], in HeLa Cells (PMID 32142837)
- [the compound Chloride results in increased abundance of the compound] which results in increased protein lipidation, in Fibroblasts, Cell Line, Transformed (PMID 32142837)
- [the compound Chloride results in increased abundance of the compound] which results in increased protein lipidation, in HeLa Cells (PMID 32142837)
- [the compound Chloride results in increased abundance of the compound] which results in increased protein lipidation, in A549 Cells (PMID 34481905, 36336208)
- [the compound Chloride results in increased abundance of the compound] which results in increased protein lipidation, in Embryo, Mammalian, Lung, Fibroblasts, Cell Line (PMID 34481905, 36336208)
- the compound results in increased protein lipidation, in Bronchi, Epithelial Cells, Cell Line, Transformed (PMID 27186882)
- Carbonyl Cyanide m-Chlorophenyl Hydrazone inhibits the reaction [[the compound Chloride results in increased abundance of the compound] which results in increased protein lipidation], in A549 Cells (PMID 34481905)
- 2-bromopalmitate inhibits the reaction [[the compound Chloride results in increased abundance of the compound] which results in increased protein palmitoylation], in Lung, Fibroblasts, Cell Line (PMID 38195004)
- [the compound Chloride results in increased abundance of the compound] which results in increased protein palmitoylation, in Lung, Fibroblasts, Cell Line (PMID 38195004)
- [the compound Chloride results in increased abundance of the compound] which results in decreased proton-transporting ATPase activity, rotational mechanism, in Kidney Tubules, Proximal, Cell Line, Transformed, Mitochondria (PMID 35413622)
- the compound results in decreased proton-transporting ATPase activity, rotational mechanism, in Granulosa Cells, Cell Line, Tumor, Mitochondria (PMID 38290317)
- the compound affects purine nucleotide metabolic process, in Kidney Tubules, Proximal, Epithelial Cells, Cell Line, Transformed (PMID 35100813)

Compound: Cadmium (MeSH D002104)
